atp6ap1b (ZFIN:ZDB-GENE-020423-2)
GO-CAM causal activity model. Organism: Danio rerio.

Annotated activities:
- atp6ap1b acts causally upstream of or within retinal pigment epithelium development [PMID 18836173]
- atp6ap1b acts causally upstream of or within protein localization to plasma membrane [PMID 26254189]
- atp6ap1b acts causally upstream of or within determination of left/right asymmetry in lateral mesoderm [PMID 26254189]
- atp6ap1b acts causally upstream of or within regulation of heart looping [PMID 26254189]
- atp6ap1b acts causally upstream of or within regulation of intracellular pH [PMID 26254189]
- atp6ap1b acts causally upstream of or within melanosome organization [PMID 18836173]
- atp6ap1b acts causally upstream of or within regulation of cell population proliferation [PMID 26254189]
- atp6ap1b acts causally upstream of or within eye pigment granule organization [PMID 18836173]
- atp6ap1b acts causally upstream of or within retina development in camera-type eye [PMID 15716491]
- atp6ap1b acts causally upstream of or within Kupffer's vesicle development [PMID 26254189]
- atp6ap1b acts causally upstream of or within regulation of cilium assembly [PMID 26254189]
- atp6ap1b acts causally upstream of or within intracellular protein localization [PMID 26254189]
Other statements:
- atp6ap1b (located in plasma membrane) [PMID 26254189]